Organism: Staphylococcus aureus (strain USA300)

Member: S-adenosylmethionine:tRNA ribosyltransferase-isomerase, gene queA (SAUSA300_1596), UniProt Q2FG87, EC 2.4.99.17
  7-aminomethyl-7-carbaguanosine(34) in tRNA + S-adenosyl-L-methionine = epoxyqueuosine(34) in tRNA + adenine + L-methionine + 2 H(+) [RHEA:32155]
  Location: Cytoplasm
  Evidence for the pathway: by sequence model
Member: NADPH-dependent 7-cyano-7-deazaguanine reductase, gene queF (SAUSA300_0713), UniProt Q2FIR2, EC 1.7.1.13
  7-aminomethyl-7-carbaguanine + 2 NADP(+) = 7-cyano-7-carbaguanine + 2 NADPH + 3 H(+) [RHEA:13409]
  Location: Cytoplasm
  Evidence for the pathway: by sequence model
Member: Queuine tRNA-ribosyltransferase, gene tgt (SAUSA300_1595), UniProt Q2FG88, EC 2.4.2.29
  7-aminomethyl-7-carbaguanine + guanosine(34) in tRNA = 7-aminomethyl-7-carbaguanosine(34) in tRNA + guanine [RHEA:24104]
  Cofactors: Zn(2+)
  Evidence for the pathway: by sequence model

Pathway: tRNA-queuosine biosynthesis (trna modification) in Staphylococcus aureus (strain USA300).
